FEZF1: pathway-derived functional interactions
Reactome functional interaction network. Organism: Homo sapiens.

FEZF1 is acted on by [expression control] SUZ12.